Complex: DNA ligase III-XRCC1-PNK-DNA-pol III multiprotein complex
Species: Homo sapiens
Database: CORUM
Functions: nucleus; DNA repair; DNA damage response
Purification: anti bait coimmunoprecipitation
Reference: PMID 11163244

Subunits (4):
- LIG3 (DNA ligase 3): DNA ligase 3
- PNKP (polynucleotide kinase 3'-phosphatase): Bifunctional polynucleotide phosphatase/kinase
- POLB (DNA polymerase beta): DNA polymerase beta
- XRCC1 (X-ray repair cross complementing 1): DNA repair protein XRCC1
